SHG1 (SGD:S000000462)
GO-CAM causal activity model. Organism: Saccharomyces cerevisiae S288C.

Annotated activities:
- SHG1 acts in chromatin remodeling [direct assay: PMID 11742990]
Other statements:
- SHG1 (contributes to histone H3K4 methyltransferase activity) [direct assay: PMID 11805083]
- SHG1 (located in nucleus) [high throughput direct assay: PMID 14562095]
- SHG1 (part of Set1C/COMPASS complex) [physical interaction: PMID 11805083]